Category: GOLGA8
Organism: Homo sapiens
Source: UniProt family, family

Members (16):
1. GOLGA8A, GOLGA8B, GOLGA8CP, GOLGA8DP, GOLGA8F, GOLGA8G, GOLGA8H, GOLGA8IP, GOLGA8J, GOLGA8K, GOLGA8M, GOLGA8N, GOLGA8Q, GOLGA8R, GOLGA8S, GOLGA8T